A compound

Properties:
Formula: C5H11NOS
Exact mass: 133.0561
Mol weight: 133.21

Reactions:
Homomethionine + 2 [Reduced NADPH---hemoprotein reductase] + 2 Oxygen <=> this compound + 2 [Oxidized NADPH---hemoprotein reductase] + CO2 + 3 H2O (R08665, EC 1.14.14.42)
this compound + L-Cysteine + [Reduced NADPH---hemoprotein reductase] + Oxygen <=> S-(4-Methylthiobutylthiohydroximoyl)-L-cysteine + [Oxidized NADPH---hemoprotein reductase] + 2 H2O (R08666, EC 1.14.14.43)

Pathways:
Glucosinolate biosynthesis (map00966)
Biosynthesis of secondary metabolites (map01110)
2-Oxocarboxylic acid metabolism (map01210)

Name of this compound: 4-Methylthiobutanaldoxime
KEGG compound C17241
Also called: (E)-4-(Methylthio)-butanaldoxime

Cross-references:
PubChem: 96023649
ChEBI: 50705
NIKKAJI: J2.806.206K
